# double-stranded RNA-specific adenosine deaminase
KEGG ortholog K12968
Symbol: ADAR, ADAR1
EC: 3.5.4.37

## Pathways
* RIG-I-like receptor signaling pathway (map04622)
* Cytosolic DNA-sensing pathway (map04623)
* Measles (map05162)
* Influenza A (map05164)
* Coronavirus disease - COVID-19 (map05171)

## Diseases
* Aicardi-Goutieres syndrome (H00290)
* Dyschromatosis symmetrica hereditaria (H00880)

## Functional classification
* KEGG Orthology (KO) > Brite Hierarchies > Protein families: genetic information processing > Spliceosome
* Enzymes > 3. Hydrolases > 3.5  Acting on carbon-nitrogen bonds, other than peptide bonds > 3.5.4  In cyclic amidines > 3.5.4.37  double-stranded RNA adenine deaminase
* Spliceosome > Other splicing related proteins > Spliceosome associated proteins (SAPs) > RNA binding proteins (RBPs)

## Genes in model organisms
* Homo sapiens (human): ADAR
* Mus musculus (house mouse): Adar
* Caenorhabditis elegans (nematode): adr-2
* Rattus norvegicus (rat): Adar
* Danio rerio (zebrafish): adar

## Cross-references
* GO: 0003726

## References
* Herbert A et al. Induction of protein translation by ADAR1 within living cell nuclei is not dependent on RNA editing. Mol Cell 10:1235-46 (2002) doi:10.1016/S1097-2765(02)00737-2
* Kim U et al. Molecular cloning of cDNA for double-stranded RNA adenosine deaminase, a candidate enzyme for nuclear RNA editing. Proc Natl Acad Sci U S A 91:11457-61 (1994) PMID:7972084
